Deacylation: reactions of human microbiome metabolites

Source: MiMeDB, the Microbial Metabolites Database

Reactions (main precursor => main product):
CL(14:0(3-OH)/12:0(3-OH)/14:0(3-OH)/12:0(3-OH)) => 2-MLCL(14:0(3-OH)/12:0(3-OH)/14:0(3-OH)/0:0); enzyme: Cardiolipin-specific deacylase 1, mitochondrial; found in 2 microbes, among them Saccharomyces cerevisiae, Schizosaccharomyces pombe; source RHEA
CL(14:0(3-OH)/12:0/14:0(3-OH)/12:0) => 2-MLCL(14:0(3-OH)/12:0/14:0(3-OH)/0:0); enzyme: Cardiolipin-specific deacylase 1, mitochondrial; found in 2 microbes, among them Saccharomyces cerevisiae, Schizosaccharomyces pombe; source RHEA
CL(14:0(3-OH)/17:0cycw7c/14:0(3-OH)/17:0cycw7c) => 2-MLCL(14:0(3-OH)/17:0cycw7c/14:0(3-OH)/0:0); enzyme: Cardiolipin-specific deacylase 1, mitochondrial; found in 2 microbes, among them Saccharomyces cerevisiae, Schizosaccharomyces pombe; source RHEA
CL(14:0(3-OH)/17:0cycw7c/14:0/14:0) => 2-MLCL(14:0(3-OH)/0:0/14:0/14:0); enzyme: Cardiolipin-specific deacylase 1, mitochondrial; found in 2 microbes, among them Saccharomyces cerevisiae, Schizosaccharomyces pombe; source RHEA
CL(14:0/12:0(3-OH)/14:0/12:0(3-OH)) => 2-MLCL(14:0/12:0(3-OH)/14:0/0:0); enzyme: Cardiolipin-specific deacylase 1, mitochondrial; found in 2 microbes, among them Saccharomyces cerevisiae, Schizosaccharomyces pombe; source RHEA
CL(14:0/15:0cyclo/14:0/17:0cycw7c) => 2-MLCL(14:0/15:0cyclo/14:0/0:0); enzyme: Cardiolipin-specific deacylase 1, mitochondrial; found in 2 microbes, among them Saccharomyces cerevisiae, Schizosaccharomyces pombe; source RHEA
CL(14:0/16:0/14:0/19:0cycv8c) => 2-MLCL(14:0/16:0/14:0/0:0); enzyme: Cardiolipin-specific deacylase 1, mitochondrial; found in 2 microbes, among them Saccharomyces cerevisiae, Schizosaccharomyces pombe; source RHEA
CL(14:0/16:1(9Z)/14:0/19:0cycv8c) => 2-MLCL(14:0/16:1(9Z)/14:0/0:0); enzyme: Cardiolipin-specific deacylase 1, mitochondrial; found in 2 microbes, among them Saccharomyces cerevisiae, Schizosaccharomyces pombe; source RHEA
CL(14:0/18:1(9Z)/14:0/17:0cycw7c) => 2-MLCL(14:0/18:1(9Z)/14:0/0:0); enzyme: Cardiolipin-specific deacylase 1, mitochondrial; found in 2 microbes, among them Saccharomyces cerevisiae, Schizosaccharomyces pombe; source RHEA
CL(14:0/18:1(9Z)/14:0/19:0cycv8c) => 2-MLCL(14:0/18:1(9Z)/14:0/0:0); enzyme: Cardiolipin-specific deacylase 1, mitochondrial; found in 2 microbes, among them Saccharomyces cerevisiae, Schizosaccharomyces pombe; source RHEA
CL(14:0/19:0cycv8c/14:0/17:0cycw7c) => 2-MLCL(14:0/19:0cycv8c/14:0/0:0); enzyme: Cardiolipin-specific deacylase 1, mitochondrial; found in 2 microbes, among them Saccharomyces cerevisiae, Schizosaccharomyces pombe; source RHEA
CL(14:0/19:0cycv8c/14:0/19:0cycv8c) => 2-MLCL(14:0/19:0cycv8c/14:0/0:0); enzyme: Cardiolipin-specific deacylase 1, mitochondrial; found in 2 microbes, among them Saccharomyces cerevisiae, Schizosaccharomyces pombe; source RHEA
CL(14:0/20:1(13Z)/14:0/20:1(13Z)) => 2-MLCL(14:0/0:0/14:0/20:1(13Z)); enzyme: Cardiolipin-specific deacylase 1, mitochondrial; found in 2 microbes, among them Saccharomyces cerevisiae, Schizosaccharomyces pombe; source RHEA
CL(14:0/22:1(9Z)/14:0/22:1(9Z)) => 2-MLCL(14:0/0:0/14:0/22:1(9Z)); enzyme: Cardiolipin-specific deacylase 1, mitochondrial; found in 2 microbes, among them Saccharomyces cerevisiae, Schizosaccharomyces pombe; source RHEA
CL(14:1(11Z)/14:1(9Z)/15:0/25:1(11Z)) => 2-MLCL(14:1(11Z)/0:0/15:0/25:1(11Z)); enzyme: Cardiolipin-specific deacylase 1, mitochondrial; found in 2 microbes, among them Saccharomyces cerevisiae, Schizosaccharomyces pombe; source RHEA
CL(14:1(11Z)/14:1(9Z)/15:0/25:1(9Z)) => 2-MLCL(14:1(11Z)/0:0/15:0/25:1(9Z)); enzyme: Cardiolipin-specific deacylase 1, mitochondrial; found in 2 microbes, among them Saccharomyces cerevisiae, Schizosaccharomyces pombe; source RHEA
CL(14:1(11Z)/14:1(9Z)/15:0/27:0) => 2-MLCL(14:1(11Z)/0:0/15:0/27:0); enzyme: Cardiolipin-specific deacylase 1, mitochondrial; found in 2 microbes, among them Saccharomyces cerevisiae, Schizosaccharomyces pombe; source RHEA
CL(14:1(11Z)/14:1(9Z)/15:0/27:1(11Z)) => 2-MLCL(14:1(11Z)/0:0/15:0/27:1(11Z)); enzyme: Cardiolipin-specific deacylase 1, mitochondrial; found in 2 microbes, among them Saccharomyces cerevisiae, Schizosaccharomyces pombe; source RHEA
CL(14:1(11Z)/14:1(9Z)/15:0/27:1(9Z)) => 2-MLCL(14:1(11Z)/0:0/15:0/27:1(9Z)); enzyme: Cardiolipin-specific deacylase 1, mitochondrial; found in 2 microbes, among them Saccharomyces cerevisiae, Schizosaccharomyces pombe; source RHEA
CL(14:1(11Z)/14:1(9Z)/15:0/29:0) => 2-MLCL(14:1(11Z)/0:0/15:0/29:0); enzyme: Cardiolipin-specific deacylase 1, mitochondrial; found in 2 microbes, among them Saccharomyces cerevisiae, Schizosaccharomyces pombe; source RHEA
CL(14:1(11Z)/14:1(9Z)/15:1(11Z)/23:1(11Z)) => 2-MLCL(14:1(11Z)/0:0/15:1(11Z)/23:1(11Z)); enzyme: Cardiolipin-specific deacylase 1, mitochondrial; found in 2 microbes, among them Saccharomyces cerevisiae, Schizosaccharomyces pombe; source RHEA
CL(14:1(11Z)/14:1(9Z)/15:1(11Z)/23:1(9Z)) => 2-MLCL(14:1(11Z)/0:0/15:1(11Z)/23:1(9Z)); enzyme: Cardiolipin-specific deacylase 1, mitochondrial; found in 2 microbes, among them Saccharomyces cerevisiae, Schizosaccharomyces pombe; source RHEA
CL(14:1(11Z)/14:1(9Z)/15:1(11Z)/25:0) => 2-MLCL(14:1(11Z)/0:0/15:1(11Z)/25:0); enzyme: Cardiolipin-specific deacylase 1, mitochondrial; found in 2 microbes, among them Saccharomyces cerevisiae, Schizosaccharomyces pombe; source RHEA
CL(14:1(11Z)/14:1(9Z)/15:1(11Z)/25:1(11Z)) => 2-MLCL(14:1(11Z)/0:0/15:1(11Z)/25:1(11Z)); enzyme: Cardiolipin-specific deacylase 1, mitochondrial; found in 2 microbes, among them Saccharomyces cerevisiae, Schizosaccharomyces pombe; source RHEA
CL(14:1(11Z)/14:1(9Z)/15:1(11Z)/25:1(9Z)) => 2-MLCL(14:1(11Z)/0:0/15:1(11Z)/25:1(9Z)); enzyme: Cardiolipin-specific deacylase 1, mitochondrial; found in 2 microbes, among them Saccharomyces cerevisiae, Schizosaccharomyces pombe; source RHEA
CL(14:1(11Z)/14:1(9Z)/15:1(11Z)/27:0) => 2-MLCL(14:1(11Z)/0:0/15:1(11Z)/27:0); enzyme: Cardiolipin-specific deacylase 1, mitochondrial; found in 2 microbes, among them Saccharomyces cerevisiae, Schizosaccharomyces pombe; source RHEA
CL(14:1(11Z)/14:1(9Z)/15:1(11Z)/27:1(11Z)) => 2-MLCL(14:1(11Z)/0:0/15:1(11Z)/27:1(11Z)); enzyme: Cardiolipin-specific deacylase 1, mitochondrial; found in 2 microbes, among them Saccharomyces cerevisiae, Schizosaccharomyces pombe; source RHEA
CL(14:1(11Z)/14:1(9Z)/15:1(11Z)/27:1(9Z)) => 2-MLCL(14:1(11Z)/0:0/15:1(11Z)/27:1(9Z)); enzyme: Cardiolipin-specific deacylase 1, mitochondrial; found in 2 microbes, among them Saccharomyces cerevisiae, Schizosaccharomyces pombe; source RHEA
CL(14:1(11Z)/14:1(9Z)/15:1(11Z)/29:0) => 2-MLCL(14:1(11Z)/0:0/15:1(11Z)/29:0); enzyme: Cardiolipin-specific deacylase 1, mitochondrial; found in 2 microbes, among them Saccharomyces cerevisiae, Schizosaccharomyces pombe; source RHEA
CL(14:1(11Z)/14:1(9Z)/15:1(9Z)/23:1(11Z)) => 2-MLCL(14:1(11Z)/0:0/15:1(9Z)/23:1(11Z)); enzyme: Cardiolipin-specific deacylase 1, mitochondrial; found in 2 microbes, among them Saccharomyces cerevisiae, Schizosaccharomyces pombe; source RHEA
CL(14:1(11Z)/14:1(9Z)/15:1(9Z)/23:1(9Z)) => 2-MLCL(14:1(11Z)/0:0/15:1(9Z)/23:1(9Z)); enzyme: Cardiolipin-specific deacylase 1, mitochondrial; found in 2 microbes, among them Saccharomyces cerevisiae, Schizosaccharomyces pombe; source RHEA
CL(14:1(11Z)/14:1(9Z)/15:1(9Z)/25:0) => 2-MLCL(14:1(11Z)/0:0/15:1(9Z)/25:0); enzyme: Cardiolipin-specific deacylase 1, mitochondrial; found in 2 microbes, among them Saccharomyces cerevisiae, Schizosaccharomyces pombe; source RHEA
CL(14:1(11Z)/14:1(9Z)/15:1(9Z)/25:1(11Z)) => 2-MLCL(14:1(11Z)/0:0/15:1(9Z)/25:1(11Z)); enzyme: Cardiolipin-specific deacylase 1, mitochondrial; found in 2 microbes, among them Saccharomyces cerevisiae, Schizosaccharomyces pombe; source RHEA
CL(14:1(11Z)/14:1(9Z)/15:1(9Z)/25:1(9Z)) => 2-MLCL(14:1(11Z)/0:0/15:1(9Z)/25:1(9Z)); enzyme: Cardiolipin-specific deacylase 1, mitochondrial; found in 2 microbes, among them Saccharomyces cerevisiae, Schizosaccharomyces pombe; source RHEA
CL(14:1(11Z)/14:1(9Z)/15:1(9Z)/27:0) => 2-MLCL(14:1(11Z)/0:0/15:1(9Z)/27:0); enzyme: Cardiolipin-specific deacylase 1, mitochondrial; found in 2 microbes, among them Saccharomyces cerevisiae, Schizosaccharomyces pombe; source RHEA
CL(14:1(11Z)/14:1(9Z)/15:1(9Z)/27:1(11Z)) => 2-MLCL(14:1(11Z)/0:0/15:1(9Z)/27:1(11Z)); enzyme: Cardiolipin-specific deacylase 1, mitochondrial; found in 2 microbes, among them Saccharomyces cerevisiae, Schizosaccharomyces pombe; source RHEA
CL(14:1(11Z)/14:1(9Z)/15:1(9Z)/27:1(9Z)) => 2-MLCL(14:1(11Z)/0:0/15:1(9Z)/27:1(9Z)); enzyme: Cardiolipin-specific deacylase 1, mitochondrial; found in 2 microbes, among them Saccharomyces cerevisiae, Schizosaccharomyces pombe; source RHEA
CL(14:1(11Z)/14:1(9Z)/15:1(9Z)/29:0) => 2-MLCL(14:1(11Z)/0:0/15:1(9Z)/29:0); enzyme: Cardiolipin-specific deacylase 1, mitochondrial; found in 2 microbes, among them Saccharomyces cerevisiae, Schizosaccharomyces pombe; source RHEA
CL(14:1(11Z)/14:1(9Z)/16:0/16:1(11Z)) => 2-MLCL(14:1(11Z)/0:0/16:0/16:1(11Z)); enzyme: Cardiolipin-specific deacylase 1, mitochondrial; found in 2 microbes, among them Saccharomyces cerevisiae, Schizosaccharomyces pombe; source RHEA
CL(14:1(11Z)/14:1(9Z)/18:0/18:1(9Z)) => 2-MLCL(14:1(11Z)/0:0/18:0/18:1(9Z)); enzyme: Cardiolipin-specific deacylase 1, mitochondrial; found in 2 microbes, among them Saccharomyces cerevisiae, Schizosaccharomyces pombe; source RHEA
CL(14:1(11Z)/14:1(9Z)/18:0/20:0) => 2-MLCL(14:1(11Z)/0:0/18:0/20:0); enzyme: Cardiolipin-specific deacylase 1, mitochondrial; found in 2 microbes, among them Saccharomyces cerevisiae, Schizosaccharomyces pombe; source RHEA
CL(14:1(11Z)/14:1(9Z)/18:0/20:1(11Z)) => 2-MLCL(14:1(11Z)/0:0/18:0/20:1(11Z)); enzyme: Cardiolipin-specific deacylase 1, mitochondrial; found in 2 microbes, among them Saccharomyces cerevisiae, Schizosaccharomyces pombe; source RHEA
CL(14:1(11Z)/14:1(9Z)/18:0/20:1(13Z)) => 2-MLCL(14:1(11Z)/0:0/18:0/20:1(13Z)); enzyme: Cardiolipin-specific deacylase 1, mitochondrial; found in 2 microbes, among them Saccharomyces cerevisiae, Schizosaccharomyces pombe; source RHEA
CL(14:1(11Z)/14:1(9Z)/18:0/22:0) => 2-MLCL(14:1(11Z)/0:0/18:0/22:0); enzyme: Cardiolipin-specific deacylase 1, mitochondrial; found in 2 microbes, among them Saccharomyces cerevisiae, Schizosaccharomyces pombe; source RHEA
CL(14:1(11Z)/14:1(9Z)/18:0/22:1(11Z)) => 2-MLCL(14:1(11Z)/0:0/18:0/22:1(11Z)); enzyme: Cardiolipin-specific deacylase 1, mitochondrial; found in 2 microbes, among them Saccharomyces cerevisiae, Schizosaccharomyces pombe; source RHEA
CL(14:1(11Z)/14:1(9Z)/18:0/22:1(9Z)) => 2-MLCL(14:1(11Z)/0:0/18:0/22:1(9Z)); enzyme: Cardiolipin-specific deacylase 1, mitochondrial; found in 2 microbes, among them Saccharomyces cerevisiae, Schizosaccharomyces pombe; source RHEA
CL(14:1(11Z)/14:1(9Z)/18:0/24:0) => 2-MLCL(14:1(11Z)/0:0/18:0/24:0); enzyme: Cardiolipin-specific deacylase 1, mitochondrial; found in 2 microbes, among them Saccharomyces cerevisiae, Schizosaccharomyces pombe; source RHEA
CL(14:1(11Z)/14:1(9Z)/18:0/24:1(11Z)) => 2-MLCL(14:1(11Z)/0:0/18:0/24:1(11Z)); enzyme: Cardiolipin-specific deacylase 1, mitochondrial; found in 2 microbes, among them Saccharomyces cerevisiae, Schizosaccharomyces pombe; source RHEA
CL(14:1(11Z)/14:1(9Z)/18:0/24:1(9Z)) => 2-MLCL(14:1(11Z)/0:0/18:0/24:1(9Z)); enzyme: Cardiolipin-specific deacylase 1, mitochondrial; found in 2 microbes, among them Saccharomyces cerevisiae, Schizosaccharomyces pombe; source RHEA
CL(14:1(11Z)/14:1(9Z)/18:0/26:0) => 2-MLCL(14:1(11Z)/0:0/18:0/26:0); enzyme: Cardiolipin-specific deacylase 1, mitochondrial; found in 2 microbes, among them Saccharomyces cerevisiae, Schizosaccharomyces pombe; source RHEA
CL(14:1(11Z)/14:1(9Z)/18:0/26:1(11Z)) => 2-MLCL(14:1(11Z)/0:0/18:0/26:1(11Z)); enzyme: Cardiolipin-specific deacylase 1, mitochondrial; found in 2 microbes, among them Saccharomyces cerevisiae, Schizosaccharomyces pombe; source RHEA
CL(14:1(11Z)/14:1(9Z)/18:1(11Z)/20:0) => 2-MLCL(14:1(11Z)/0:0/18:1(11Z)/20:0); enzyme: Cardiolipin-specific deacylase 1, mitochondrial; found in 2 microbes, among them Saccharomyces cerevisiae, Schizosaccharomyces pombe; source RHEA
CL(14:1(11Z)/14:1(9Z)/18:1(11Z)/20:1(11Z)) => 2-MLCL(14:1(11Z)/0:0/18:1(11Z)/20:1(11Z)); enzyme: Cardiolipin-specific deacylase 1, mitochondrial; found in 2 microbes, among them Saccharomyces cerevisiae, Schizosaccharomyces pombe; source RHEA
CL(14:1(11Z)/14:1(9Z)/18:1(11Z)/20:1(13Z)) => 2-MLCL(14:1(11Z)/0:0/18:1(11Z)/20:1(13Z)); enzyme: Cardiolipin-specific deacylase 1, mitochondrial; found in 2 microbes, among them Saccharomyces cerevisiae, Schizosaccharomyces pombe; source RHEA
CL(14:1(11Z)/14:1(9Z)/18:1(11Z)/22:0) => 2-MLCL(14:1(11Z)/0:0/18:1(11Z)/22:0); enzyme: Cardiolipin-specific deacylase 1, mitochondrial; found in 2 microbes, among them Saccharomyces cerevisiae, Schizosaccharomyces pombe; source RHEA
CL(14:1(11Z)/14:1(9Z)/18:1(11Z)/22:1(11Z)) => 2-MLCL(14:1(11Z)/0:0/18:1(11Z)/22:1(11Z)); enzyme: Cardiolipin-specific deacylase 1, mitochondrial; found in 2 microbes, among them Saccharomyces cerevisiae, Schizosaccharomyces pombe; source RHEA
CL(14:1(11Z)/14:1(9Z)/18:1(11Z)/22:1(9Z)) => 2-MLCL(14:1(11Z)/0:0/18:1(11Z)/22:1(9Z)); enzyme: Cardiolipin-specific deacylase 1, mitochondrial; found in 2 microbes, among them Saccharomyces cerevisiae, Schizosaccharomyces pombe; source RHEA
CL(14:1(11Z)/14:1(9Z)/18:1(11Z)/24:0) => 2-MLCL(14:1(11Z)/0:0/18:1(11Z)/24:0); enzyme: Cardiolipin-specific deacylase 1, mitochondrial; found in 2 microbes, among them Saccharomyces cerevisiae, Schizosaccharomyces pombe; source RHEA
CL(14:1(11Z)/14:1(9Z)/18:1(11Z)/24:1(11Z)) => 2-MLCL(14:1(11Z)/0:0/18:1(11Z)/24:1(11Z)); enzyme: Cardiolipin-specific deacylase 1, mitochondrial; found in 2 microbes, among them Saccharomyces cerevisiae, Schizosaccharomyces pombe; source RHEA
CL(14:1(11Z)/14:1(9Z)/18:1(11Z)/24:1(9Z)) => 2-MLCL(14:1(11Z)/0:0/18:1(11Z)/24:1(9Z)); enzyme: Cardiolipin-specific deacylase 1, mitochondrial; found in 2 microbes, among them Saccharomyces cerevisiae, Schizosaccharomyces pombe; source RHEA
CL(14:1(11Z)/14:1(9Z)/18:1(11Z)/26:0) => 2-MLCL(14:1(11Z)/0:0/18:1(11Z)/26:0); enzyme: Cardiolipin-specific deacylase 1, mitochondrial; found in 2 microbes, among them Saccharomyces cerevisiae, Schizosaccharomyces pombe; source RHEA
CL(14:1(11Z)/14:1(9Z)/18:1(11Z)/26:1(11Z)) => 2-MLCL(14:1(11Z)/0:0/18:1(11Z)/26:1(11Z)); enzyme: Cardiolipin-specific deacylase 1, mitochondrial; found in 2 microbes, among them Saccharomyces cerevisiae, Schizosaccharomyces pombe; source RHEA
CL(14:1(11Z)/14:1(9Z)/18:1(9Z)/20:0) => 2-MLCL(14:1(11Z)/0:0/18:1(9Z)/20:0); enzyme: Cardiolipin-specific deacylase 1, mitochondrial; found in 2 microbes, among them Saccharomyces cerevisiae, Schizosaccharomyces pombe; source RHEA
CL(14:1(11Z)/14:1(9Z)/18:1(9Z)/20:1(11Z)) => 2-MLCL(14:1(11Z)/0:0/18:1(9Z)/20:1(11Z)); enzyme: Cardiolipin-specific deacylase 1, mitochondrial; found in 2 microbes, among them Saccharomyces cerevisiae, Schizosaccharomyces pombe; source RHEA
CL(14:1(11Z)/14:1(9Z)/20:1(13Z)/22:1(9Z)) => 2-MLCL(14:1(11Z)/0:0/20:1(13Z)/22:1(9Z)); enzyme: Cardiolipin-specific deacylase 1, mitochondrial; found in 2 microbes, among them Saccharomyces cerevisiae, Schizosaccharomyces pombe; source RHEA
CL(14:1(11Z)/14:1(9Z)/20:1(13Z)/24:0) => 2-MLCL(14:1(11Z)/0:0/20:1(13Z)/24:0); enzyme: Cardiolipin-specific deacylase 1, mitochondrial; found in 2 microbes, among them Saccharomyces cerevisiae, Schizosaccharomyces pombe; source RHEA
CL(14:1(11Z)/14:1(9Z)/20:1(13Z)/24:1(11Z)) => 2-MLCL(14:1(11Z)/0:0/20:1(13Z)/24:1(11Z)); enzyme: Cardiolipin-specific deacylase 1, mitochondrial; found in 2 microbes, among them Saccharomyces cerevisiae, Schizosaccharomyces pombe; source RHEA
CL(14:1(11Z)/14:1(9Z)/20:1(13Z)/24:1(9Z)) => 2-MLCL(14:1(11Z)/0:0/20:1(13Z)/24:1(9Z)); enzyme: Cardiolipin-specific deacylase 1, mitochondrial; found in 2 microbes, among them Saccharomyces cerevisiae, Schizosaccharomyces pombe; source RHEA
CL(14:1(11Z)/14:1(9Z)/22:0/22:1(11Z)) => 2-MLCL(14:1(11Z)/0:0/22:0/22:1(11Z)); enzyme: Cardiolipin-specific deacylase 1, mitochondrial; found in 2 microbes, among them Saccharomyces cerevisiae, Schizosaccharomyces pombe; source RHEA
CL(14:1(11Z)/14:1(9Z)/22:0/22:1(9Z)) => 2-MLCL(14:1(11Z)/0:0/22:0/22:1(9Z)); enzyme: Cardiolipin-specific deacylase 1, mitochondrial; found in 2 microbes, among them Saccharomyces cerevisiae, Schizosaccharomyces pombe; source RHEA
CL(14:1(11Z)/15:0/15:0/16:0) => 2-MLCL(14:1(11Z)/0:0/15:0/16:0); enzyme: Cardiolipin-specific deacylase 1, mitochondrial; found in 2 microbes, among them Saccharomyces cerevisiae, Schizosaccharomyces pombe; source RHEA
CL(14:1(11Z)/15:0/15:0/16:1(11Z)) => 2-MLCL(14:1(11Z)/0:0/15:0/16:1(11Z)); enzyme: Cardiolipin-specific deacylase 1, mitochondrial; found in 2 microbes, among them Saccharomyces cerevisiae, Schizosaccharomyces pombe; source RHEA
CL(14:1(11Z)/15:0/15:0/16:1(9Z)) => 2-MLCL(14:1(11Z)/0:0/15:0/16:1(9Z)); enzyme: Cardiolipin-specific deacylase 1, mitochondrial; found in 2 microbes, among them Saccharomyces cerevisiae, Schizosaccharomyces pombe; source RHEA
CL(14:1(11Z)/15:0/15:0/18:0) => 2-MLCL(14:1(11Z)/0:0/15:0/18:0); enzyme: Cardiolipin-specific deacylase 1, mitochondrial; found in 2 microbes, among them Saccharomyces cerevisiae, Schizosaccharomyces pombe; source RHEA
CL(14:1(11Z)/15:0/15:0/18:1(11Z)) => 2-MLCL(14:1(11Z)/0:0/15:0/18:1(11Z)); enzyme: Cardiolipin-specific deacylase 1, mitochondrial; found in 2 microbes, among them Saccharomyces cerevisiae, Schizosaccharomyces pombe; source RHEA
CL(14:1(11Z)/15:0/15:0/18:1(9Z)) => 2-MLCL(14:1(11Z)/0:0/15:0/18:1(9Z)); enzyme: Cardiolipin-specific deacylase 1, mitochondrial; found in 2 microbes, among them Saccharomyces cerevisiae, Schizosaccharomyces pombe; source RHEA
CL(14:1(11Z)/15:0/15:0/20:0) => 2-MLCL(14:1(11Z)/0:0/15:0/20:0); enzyme: Cardiolipin-specific deacylase 1, mitochondrial; found in 2 microbes, among them Saccharomyces cerevisiae, Schizosaccharomyces pombe; source RHEA
CL(14:1(11Z)/15:0/15:0/20:1(11Z)) => 2-MLCL(14:1(11Z)/0:0/15:0/20:1(11Z)); enzyme: Cardiolipin-specific deacylase 1, mitochondrial; found in 2 microbes, among them Saccharomyces cerevisiae, Schizosaccharomyces pombe; source RHEA
CL(14:1(11Z)/15:0/15:0/20:1(13Z)) => 2-MLCL(14:1(11Z)/0:0/15:0/20:1(13Z)); enzyme: Cardiolipin-specific deacylase 1, mitochondrial; found in 2 microbes, among them Saccharomyces cerevisiae, Schizosaccharomyces pombe; source RHEA
CL(14:1(11Z)/15:0/15:0/22:0) => 2-MLCL(14:1(11Z)/0:0/15:0/22:0); enzyme: Cardiolipin-specific deacylase 1, mitochondrial; found in 2 microbes, among them Saccharomyces cerevisiae, Schizosaccharomyces pombe; source RHEA